Curated chemical-gene interactions, Comparative Toxicogenomics Database
Organism: Clarias gariepinus

Effects on cell and tissue processes:
- [[beta-Glucans co-treated with Chlorpyrifos] results in increased lipid oxidation] which results in increased abundance of the compound, in Liver (PMID 32500495)
- [[beta-Glucans co-treated with Chlorpyrifos] results in increased lipid oxidation] which results in increased abundance of the compound, in Brain (PMID 32500495)
- [[beta-Glucans co-treated with Chlorpyrifos] results in increased lipid oxidation] which results in increased abundance of the compound, in Intestines (PMID 32500495)
- beta-Glucans inhibits the reaction [[Chlorpyrifos results in increased lipid oxidation] which results in increased abundance of the compound], in Liver (PMID 32500495)
- [[Biological Products co-treated with beta-Glucans co-treated with Chlorpyrifos] results in increased lipid oxidation] which results in increased abundance of the compound, in Intestines (PMID 32500495)
- [[Biological Products co-treated with beta-Glucans co-treated with Chlorpyrifos] results in increased lipid oxidation] which results in increased abundance of the compound, in Brain (PMID 32500495)
- [[Biological Products co-treated with beta-Glucans co-treated with Chlorpyrifos] results in increased lipid oxidation] which results in increased abundance of the compound, in Gills (PMID 32500495)
- [[Biological Products co-treated with Chlorpyrifos] results in decreased lipid oxidation] which results in decreased abundance of the compound, in Gills (PMID 32500495)
- [[Biological Products co-treated with Chlorpyrifos] results in increased lipid oxidation] which results in increased abundance of the compound, in Intestines (PMID 32500495)
- [[Biological Products co-treated with Chlorpyrifos] results in increased lipid oxidation] which results in increased abundance of the compound, in Brain (PMID 32500495)
- Biological Products inhibits the reaction [[Chlorpyrifos results in increased lipid oxidation] which results in increased abundance of the compound], in Liver (PMID 32500495)
- Biological Products inhibits the reaction [[Chlorpyrifos results in increased lipid oxidation] which results in increased abundance of the compound], in Gills (PMID 32500495)
- Biological Products inhibits the reaction [[Chlorpyrifos results in increased lipid oxidation] which results in increased abundance of the compound], in Brain (PMID 32500495)
- Biological Products inhibits the reaction [[Chlorpyrifos results in increased lipid oxidation] which results in increased abundance of the compound], in Intestines (PMID 32500495)
- [Chlorpyrifos results in increased lipid oxidation] which results in increased abundance of the compound, in Liver (PMID 32500495)
- [Chlorpyrifos results in increased lipid oxidation] which results in increased abundance of the compound, in Gills (PMID 32500495)
- [Chlorpyrifos results in increased lipid oxidation] which results in increased abundance of the compound, in Brain (PMID 32500495)
- [Chlorpyrifos results in increased lipid oxidation] which results in increased abundance of the compound, in Intestines (PMID 32500495)

Compound: Malondialdehyde (MeSH D008315)
